SynGO synapse annotation of Pick1
GO-CAM causal activity model. Organism: Rattus norvegicus.
Rationale: Fig1G-I: Double labelling for PICK1 and synaptophysin indicates that PICK1 is partly colocalized with a presynaptic marker. The inset depicts a Z-stack over a representative nerve terminal showing co-localization in three dimensions, ruling out the possibility of false co-localization due to overlapping terminals. Fig4: Electron micrographs of asymmetric synapses in CA1 stratum radiatum of hippocampus show labelling for PICK1 (small gold particles, 10 nm) where they are associated presynaptic vesicles (Fig4D inset). Fig5A: Transverse histogram shows the number of gold particles at different distances (nm) from the outer margin of the postsynaptic density specialization (PSS) (zero), in postsynaptic (negative values) and presynaptic (positive values) directions, respectively. This histogram shows that the distribution of PICK1 immunogold particles in both presynapses as well as postsynapse. Fig5C-D: The specificity of the immunogold labelling was checked by preabsorption with the immunizing peptide which nearly abolished the labelling for PICK1. Fig1B-C: siRNA sequences (E3, E5, E7) against PICK1 were used to knock down PICK1 protein in dissociated hippocampal cell cultures and these extracts were subjected to SDS-PAGE and immunostained with the PICK1 and GAPDH antibody. Comparisons were made with extracts from cells not exposed to siRNA (MOCK). The intensity of PICK1 staining was decreased after transfection for all three siRNA sequences used indicating its specificity against PICK1.. Experimental description: Wistar male rats were used for the EM and IHC experiments.
Gene products: Pick1

Annotated activities:
1. activity of Pick1 [PMID 19071197]
   occurs in: synaptic vesicle (part of glutamatergic synapse (part of hippocampal formation)) [PMID 19071197]